RHEA:39843: a 1,3-diacyl-sn-glycerol + an acyl-CoA = a triacyl-sn-glycerol + CoA

Left side:
- a 1,3-diacyl-sn-glycerol [1,3-diacyl-sn-glycerol]: CHEBI:77272; formula C5H6O5R2, charge 0; SMILES [1*]C(=O)OC[C@@H](O)COC([2*])=O
- an acyl-CoA [acyl-CoA(4−)]: CHEBI:58342; formula C22H31N7O17P3SR, charge -4; SMILES [1*]C(=O)SCCNC(=O)CCNC(=O)[C@H](O)C(C)(C)COP(=O)([O-])OP(=O)([O-])OC[C@H]1O[C@@H](n2cnc3c(N)ncnc32)[C@H](O)[C@@H]1OP(=O)([O-])[O-]
Right side:
- a triacyl-sn-glycerol [triacyl-sn-glycerol]: CHEBI:64615; formula C6H5O6R3, charge 0; SMILES [1*]C(=O)OC[C@H](COC([3*])=O)OC([2*])=O
- CoA [coenzyme A(4−)]: CHEBI:57287; formula C21H32N7O16P3S, charge -4; SMILES CC(C)(COP(=O)([O-])OP(=O)([O-])OC[C@H]1O[C@@H](n2cnc3c(N)ncnc32)[C@H](O)[C@@H]1OP(=O)([O-])[O-])[C@@H](O)C(=O)NCCC(=O)NCCS
Reaction SMILES (left to right): [1*]C(=O)OC[C@@H](O)COC([2*])=O.[1*]C(=O)SCCNC(=O)CCNC(=O)[C@H](O)C(C)(C)COP(=O)([O-])OP(=O)([O-])OC[C@H]1O[C@@H](N2C=NC3=C2N=CN=C3N)[C@H](O)[C@@H]1OP(=O)([O-])[O-]>>[1*]C(=O)OC[C@H](COC([3*])=O)OC([2*])=O.CC(C)(COP(=O)([O-])OP(=O)([O-])OC[C@H]1O[C@@H](N2C=NC3=C2N=CN=C3N)[C@H](O)[C@@H]1OP(=O)([O-])[O-])[C@@H](O)C(=O)NCCC(=O)NCCS
Status: approved, chemically balanced.

Literature: PMID:23066022
